One subsystem of Published model iPP668, a genome-scale metabolic model of an organism that the file does not name: 6 reactions.
The model file names no subsystems; reactions are grouped by the subsystem or pathway that their identifiers have in BiGG, VMH, KEGG or MetaCyc, so a group may be only a fragment of its pathway.

- acser + h2s -> ac + cys-L + h in the cytoplasm. Cysteine synthase (EC 2.5.1.47, 2.5.1.65), no gene assigned.
- adp + h + so4 <-> aps + pi in the cytoplasm. Sulfate adenylyltransferase  ADP (EC 2.7.7.5), no gene assigned.
- aps + atp -> adp + h + paps in the cytoplasm. Adenylyl-sulfate kinase (EC 2.7.1.25), no gene assigned.
- paps + trdrd -> 2 h + pap + so3 + trdox in the cytoplasm. Phosphoadenylyl-sulfate reductase (thioredoxin) (EC 1.8.4.8), no gene assigned.
- h2o + pap -> amp + pi in the cytoplasm. 3',5'-bisphosphate nucleotidase (EC 3.1.3.7, 3.1.3.97), no gene assigned.
- 3 h2o + h2s + 3 nadp <-> 5 h + 3 nadph + so3 in the cytoplasm. Sulfite reductase (NADPH2) (EC 1.8.1.2), no gene assigned.

Subsystem: Cysteine Metabolism